Caption: Exercise activates complex cell signaling pathways, such as AMPK and NF-κB, in skeletal muscle and promotes the release of a diverse array of myokines. These myokines play important roles in mediating the beneficial effects of physical activity, not only within the muscle but also on other tissues and organs such as adipose tissue, adrenal glands and pancreas. Myokines can regulate various physiologic process such as metabolism, immune function and blood circulation. Through these systemic effects, exercise contributes to improving health by reducing the risk of various conditions including obesity, diabetes, cardiovascular diseases and cancer. However, it is speculated (red dashed line) that immune signaling triggered by exercise stimulation can also contribute to the worsening of disabling symptoms in specific patient populations such as those with chronic fatigue syndrome (ME/CFS). Created in BioRender. Wang, P. (2025) https://BioRender.com/qxbu8es
Paper: Mitochondrial innate immune signaling in skeletal muscle adaptation to exercise. Jin Ma, et al. Trends Endocrinol Metab. 2026 Feb;37(2). PMC12353998, F1
Pathway figure: Central role of skeletal muscle in mediating exercise-induced health benefits
